Reaction: PMF [side 1] + Phenylalanyl-Prolyl-Arginine [side 1] = PMF [side 2] + Phenylalanyl-Prolyl-Arginine [side 2]
Mass and charge balanced. Transport between compartments.

The same reaction in each source database:
- BiGG: H+ [cytosol] + Phenylalanyl-Prolyl-Arginine [cytosol] = H+ [extracellular] + Phenylalanyl-Prolyl-Arginine [extracellular]

Names: Transport of PheProArg, Extracellular

Source identifiers: BiGG PHEPROARGt
MetaNetX MNXR160664
